MNXR139316: R04886

Reaction: indole-5,6-quinone + O2 = Eumelanin + H2O
Not balanced or not checked.
Compounds:
- indole-5,6-quinone (MNXM5183; chebi:27406), C8H5NO2, charge 0, SMILES O=C1C=C2C=CNC2=CC1=O
- O2 (MNXM735438; chebi:15379), O2, charge 0, SMILES O=O
- Eumelanin (MNXM722980; keggC:C17937), C16H8N2O4*4, charge 0, SMILES [*]C1=CC2=C([*])C(=O)C(=O)C(C3=C4C=C([*])NC4=C([*])C(O)C3O)=C2N1
- H2O (WATER; mnx:WATER), H2O, charge 0, SMILES [H]O[H]

The same reaction in each source database:
- KEGG R04886: Indole-5,6-quinone + Oxygen <=> Eumelanin + H2O
- ModelSEED rxn15499 (R04886): O2 + Indole-5,6-quinone = H2O + Eumelanin
